FBXL2
Organism: Homo sapiens
Modification: binding
Protein name: F-box/LRR-repeat protein 2

Substrates and sites (the sources may list a subunit or partner of the modifying enzyme):
NLRP3: Trp73 [SIGNOR; PMID 26037928]